Ildr1 (MGI:MGI:2146574)
GO-CAM causal activity model. Organism: Mus musculus.

Annotated activities:
- Ildr1 has high-density lipoprotein particle receptor activity [PMID 23863714]
- Ildr1 acts causally upstream of or within cellular response to leukemia inhibitory factor [PMID 20439489]
- Ildr1 acts causally upstream of or within positive regulation of peptide hormone secretion (occurs in type I enteroendocrine cell; input fatty acid anion) [PMID 23863714]
Other statements:
- Ildr1 (located in plasma membrane) [PMID 23863714]